Organism: Pseudomonas fluorescens (strain ATCC BAA-477 / NRRL B-23932 / Pf-5)

Sub-pathway: glycine from L-serine
Step 1 of 1: Serine hydroxymethyltransferase 1, gene glyA1 (PFL_5346), UniProt Q4K5R9, EC 2.1.2.1
  (6R)-5,10-methylene-5,6,7,8-tetrahydrofolate + glycine + H2O = (6S)-5,6,7,8-tetrahydrofolate + L-serine [RHEA:15481]
  Cofactors: pyridoxal 5'-phosphate
  Location: Cytoplasm
  Evidence for the pathway: by sequence model
Step 1 of 1: Serine hydroxymethyltransferase 2, gene glyA2 (PFL_5729), UniProt Q4K4P6, EC 2.1.2.1
  (6R)-5,10-methylene-5,6,7,8-tetrahydrofolate + glycine + H2O = (6S)-5,6,7,8-tetrahydrofolate + L-serine [RHEA:15481]
  Cofactors: pyridoxal 5'-phosphate
  Location: Cytoplasm
  Function: Catalyzes the reversible interconversion of serine and glycine with tetrahydrofolate (THF) serving as the one-carbon carrier. This reaction serves as the major source of one-carbon groups required for the biosynthesis of purines, thymidylate, methionine, and other important biomolecules. Also exhibits THF-independent aldolase activity toward beta-hydroxyamino acids, producing glycine and aldehydes, via a retro-aldol mechanism.
  Evidence for the pathway: by sequence model

Pathway: glycine biosynthesis (amino-acid biosynthesis) in Pseudomonas fluorescens (strain ATCC BAA-477 / NRRL B-23932 / Pf-5).
